Mediator complex
Mus musculus, CORUM

Regulation of transcription by RNA polymerase II (Pol II) is controlled by specific combinations of sequence-specific, DNA binding regulatory transcription factors (TFs) bound to a gene's promoter and enhancer regions. These TFs interact with several multiprotein complexes that remodel the chromatin context of the promoter, integrate signals from multiple TFs to control the frequency of transcription initiation, and regulate the efficiency of transcription elongation. One such complex is the Mediator, an ~2-megadalton complex of 20 to 30 subunits that is believed to function as a molecular bridge by simultaneously interacting with both DNA-bound TFs and Pol II. Several identical subunits appear in protein complexes like DRIP/ARC, CRSP, NAT, PC2, SMCC and Mediator, indicating that unique classes of transcription activators may share common sets or subsets of cofactors. At the time of annotation, the additional member med200 of the protein complex was not found in the UniProt database.

Synonyms: Mediator of transcriptional regulation
Functions: positive regulation of transcription, DNA-templated; nucleus
Purification: coimmunoprecipitation; molecular sieving; mass spectrometry studies of complexes
Reference: PMID 11934987

Subunits (9):
- Ccnc (cyclin C): Cyclin-C
- Cdk8 (cyclin dependent kinase 8): Cdk8 protein
- Med1 (mediator complex subunit 1): Mediator of RNA polymerase II transcription subunit 1
- Med12 (mediator complex subunit 12): Mediator of RNA polymerase II transcription subunit 12
- Med16 (mediator complex subunit 16): Mediator of RNA polymerase II transcription subunit 16
- Med23 (mediator complex subunit 23): Mediator of RNA polymerase II transcription subunit 23
- Med24 (mediator complex subunit 24): Mediator of RNA polymerase II transcription subunit 24
- Med6 (mediator complex subunit 6): Mediator of RNA polymerase II transcription subunit 6
- Thrap3 (thyroid hormone receptor associated protein 3): Thyroid hormone receptor-associated protein 3
